NOX5 (NADPH oxidase, EF-hand calcium binding domain 5)
Signalling relations curated in SPIKE. Organism: Homo sapiens.

- Interacts with: SNAP91 [PMID 17346712]